Pathway: glycerophospholipid metabolism
Organism: Mycobacterium avium (strain 104)

Class: Membrane lipid metabolism

Member: Glycerol-3-phosphate dehydrogenase [NAD(P)+], gene gpsA (MAV_4577), UniProt A0QLB8, EC 1.1.1.94
  dihydroxyacetone phosphate + NADH + H(+) => sn-glycerol 3-phosphate + NAD(+) [RHEA:11092]
  dihydroxyacetone phosphate + NADPH + H(+) => sn-glycerol 3-phosphate + NADP(+) [RHEA:11096]
  Location: Cytoplasm
  Function: Catalyzes the reduction of the glycolytic intermediate dihydroxyacetone phosphate (DHAP) to sn-glycerol 3-phosphate (G3P), the key precursor for phospholipid synthesis.
  Evidence for the pathway: by sequence model
